Nef-mediates down modulation of cell surface receptors by recruiting them to clathrin adapters

Organism: Homo sapiens
Source: Reactome R-HSA-164938; GO: negative regulation of defense response to virus (GO:0050687)

Parent pathway: The role of Nef in HIV-1 replication and disease pathogenesis
Child pathways:
- Nef mediated downregulation of MHC class I complex cell surface expression
- Nef Mediated CD8 Down-regulation
- Nef Mediated CD4 Down-regulation
- Nef mediated downregulation of CD28 cell surface expression

The maximal virulence of HIV-1 requires Nef, a virally encoded peripheral membrane protein. Nef binds to the adaptor protein (AP) complexes of coated vesicles, inducing an expansion of the endosomal compartment and altering the surface expression of cellular proteins including CD4 and class I major histocompatibility complex.
Nef affects the cell surface expression of several cellular proteins. It down-regulates CD4, CD8, CD28, and major histocompatibility complex class I and class II proteins, but upregulates the invariant chain of MHC II (CD74). To modulate cell surface receptor expression, Nef utilizes several strategies, linked to distinct regions within the Nef protein.
Since all these receptors are essential for proper functions of the immune system, modulation of their surface expression by Nef has profound effects on anti-HIV immune responses. Down-regulation of MHC I protects HIV-infected cells from host CTL response, whereas down-modulation of CD28 and CD4 probably limits the adhesion of a Nef-expressing T cell to the antigen-presenting cell, thus promoting the movement of HIV-infected cells into circulation and the spread of the virus.
PMID: 9736718, 11208076, 9564030, 9811611, 8612235, 11285224, 9586638, 2014052, 12970439, 9811606, 9384576, 16103193, 11463741, 12486136

Members (sub-pathways included) (21): AP1B1, AP1G1, AP1M1, AP1M2, AP1S1, AP1S2, AP1S3, AP2A1, AP2A2, AP2B1, AP2M1, AP2S1, ARF1, ATP6V1H, B2M, CD28, CD4, CD8B, HLA-A, LCK, PACS1
HIV-1 M:B_HXB2R genes: nef